A lipid-related gene of Arabidopsis thaliana (LIPID MAPS Proteome Database).

EC Number: 1.14.14.1
Summary: Encodes a member of the CYP86A subfamily of cytochrome p450 genes. Expressed at highest level in mature stems and flowers.
Catalytic Activity: RH + reduced flavoprotein + O(2) = ROH + oxidized flavoprotein + H(2)O.
Cofactor: Name=heme; Xref=ChEBI:CHEBI:30413; Evidence={ECO:0000250};
Function: Catalyzes the omega-hydroxylation of various fatty acids (FA). Acts on saturated and unsaturated fatty acids with chain lengths from C12 to C18. {ECO:0000269 PubMed:15709153, ECO:0000269 PubMed:17427946}.
Induction: By methyl jasmonate (MeJA) and abscisic acid (ABA). Down-regulated by salicylic acid (SA), the ethylene precursor ACC, drought, wounding and mannitol treatment, and in both etiolated and dark-adapted seedlings. {ECO:0000269 PubMed:15709153}.
Similarity: Belongs to the cytochrome P450 family. {ECO:0000305}.
Subcellular Location: Membrane {ECO:0000305}; Single-pass membrane protein {ECO:0000305}.
Tissue Specificity: Expressed in stems, flowers and siliques. {ECO:0000269 PubMed:15709153}.
KEGG pathways: Cutin, suberine and wax biosynthesis; Metabolic pathways
BioCyc pathways: cutin biosynthesis; suberin biosynthesis
GO function: alkane 1-monooxygenase activity (IDA); aromatase activity (IEA); heme binding (IEA); iron ion binding (IEA)
GO process: fatty acid metabolic process (IDA)
GO component: integral component of membrane (IEA)
Domains: Cytochrome P450; Cytochrome P450, E-class, group I; Cytochrome P450, conserved site

This is CYP86A7, cytochrome P450, family 86, subfamily A, polypeptide 7 (Arabidopsis thaliana).